Oxysterol-binding protein homolog 3 (OSH3, YHR073W, UniProt P38713)

Organism: Saccharomyces cerevisiae S288C
Location: Cytoplasm.
General function: Involved in protein binding

Gene Ontology
Process: primary metabolic process; lipid metabolic process; steroid metabolic process; metabolic process

References
PMID 8091229, PMID 11408574, PMID 11238399, PMID 12727870, PMID 14562106, PMID 17330950, PMID 17287358, PMID 17563356, PMID 18407956